SAMHD1 single nucleotide polymorphisms impact outcome in children with newly diagnosed acute myeloid leukemia
SAMHD1 single nucleotide polymorphisms impact outcome in children with newly diagnosed acute myeloid leukemia. Richard J. Marrero, et al. Blood Adv. 2023 Jun 13;7(11):2538-2550. PMC10242642, F1

SAMHD1 summary. (A) Metabolic pathway of nucleoside analogs. (B) SAMHD1 gene schematic with top 3 SNPs. CDA, cytidine deaminase; CMPK1, cytidine monophosphate kinase 1; DCK, deoxycytidine kinase; DCTD, deoxycytidylate deaminase; hENT1, human equilibrative nucleoside transporter (hENT1/SLC29A1); NDPK, nucleoside diphosphate kinases; NT5C2, 5′nucleotidase; RRM1/RRM2, ribonucleotide reductase catalytic subunit M1/M2; SAMHD1, SAM domain and HD domain 1; GTEx, Genotype-Tissue Expression project; WT, wild type.

Automatic matches of the figure's words to Homo sapiens gene names (unchecked): EFS, SAMHD1, CDA, DCTD, NT5C2, DCK, CMPK1, RRM1, RRM2
